Disrupted PPAR isoform nuclear signaling leads to Dysregulation of transcriptional expression within PPAR signaling network
Key event relationship 3221, AOP-Wiki
Upstream event: Disrupted PPAR isoform nuclear signaling
Downstream event: Dysregulation of transcriptional expression within PPAR signaling network

Taxa (evidence): Vertebrates (high)
Life stages: Embryo (moderate), Juvenile (high), Adult, reproductively mature (high)
Sex: Male (high), Female (moderate)

Part of:
- Xenobiotic binding to peroxisome proliferator-activated receptors (PPARs) causes dysregulation of lipid metabolism leading to liver steatosis (AOP 529)

Description:
This Key Event Relationship describes how the disruption of PPAR isoform nuclear signaling affects transcriptional expression within the PPAR signaling network. The ligands that bind the PPAR isoforms either agonistically or antagonistically can disrupt proper PPAR activity and nuclear signaling for the either expression or repression of target genes in the PPAR signaling network.

Weight of evidence:
.

Biological plausibility:
Following binding with an activating ligand, PPAR isoforms heterodimerize with the retinoid X receptor (RXR) with this complex then recognizing the peroxisome proliferator response elements (PPRE) of the PPAR isoform target genes and promoting gene expression (Capelli et al. 2016). Therefore, ligands that act either agonistically or antagonistically beyond or more persistently than the normal biological range can disrupt proper nuclear signaling and subsequent gene expression in the PPAR signaling pathway.

Empirical evidence:
Results from activity assays, nuclear signaling assays, and transcriptomic analyses using PPAR isoform agonist and antagonist have demonstrate that PPAR ligands directly affect PPAR activity, nuclear signaling, and the transcription of PPAR mediated target genes (Kojo et al. 2003; Behr et al. 2020; Gao et al. 2020; Evans et al. 2022; Murase et al. 2023; Ardenkjær-Skinnerup et al. 2024). Moreover, studies have demonstrated that exposure to the prototypical stressor, PFOS, can have a direct effect on the transcriptional expression of the PPAR isoforms in vertebrates (Lee et al. 2020; Beale et al. 2022) with these studies showing expression changes occurring primarily in the PPARα and PPARγ isoforms.
Beyond the direct effects of stressor ligands on PPAR isoforms, activation of one PPAR isoform can have effects on the expression of other PPAR isoforms. For example, agonism of PPARβ/δ can cause reduced expression of PPARα and PPARγ isoforms (Shi et al. 2002; Kim et al. 2020; Kim et al. 2023), and certain coregulators can have effects (sometimes opposite) on different PPAR isoforms (Tahri-Joutey et al. 2021). Finally, omics studies have shown that agonist and antagonist of PPAR isoforms alter PPAR signaling transcripts (Louisse et al. 2020; Heintz et al. 2024). Overall, this evidence displays that disruption of PPAR isoforms via stressor chemicals can affect other PPAR isoforms and impact PPAR nuclear signaling.
Dysregulation of gene expression follows disrupted nuclear signaling as can be seen from abundant evidence of showing how synthetic ligands can affect transcriptional expression in the PPAR signaling network and of key genes involved in lipid homeostasis (Meierhofer et al. 2014; Li et al. 2020; Cariello et al. 2021; Heintz et al. 2022; Eide et al. 2023; Heintz et al. 2024). Specifically, pathway and gene ontology (GO) enrichment analyses have identified lipid metabolism, lipid transport, fatty acid degradation, PPAR signaling pathway, and lipid homeostasis as being transcriptionally altered in response to PFOS exposure (Chen et al. 2014; Jacobsen et al. 2018; Rodríguez-Jorquera et al. 2018; Martinez et al. 2019; Christou et al. 2020; Dong et al. 2021; Lee et al. 2021; Mylroie et al. 2021; Beale et al. 2022; Davidsen et al. 2022; Haimbuagh et al. 2022; Wang et al. 2022; Mylroie et al. IN PREP).

Uncertainties and inconsistencies:
While the PPAR molecular structure and function among vertebrates is largely conserved (Gust et al 2020), species to species variation does exist in structure and specific function; and therefore, it is important to exercise care when looking to extrapolate across species. The binding affinity of certain ligands and the magnitude of response in PPAR nuclear signaling may differ from species to species due to variations in PPAR molecular structure. Furthermore, the direction and magnitude of gene expression response may differ from species to species or even within species depending on the ligand assayed and the concentration used.

Response-response relationship:
Unknown

Time scale:
Rapid Molecular Interactions

Feedback loops:
As PPAR signaling is essential for maintaining energy homeostasis, there is a complex network of feedforward/feedback loops influencing PPAR nuclear signaling and gene expression via ligands, products, and the PPAR isoforms acting on each other. Due to the extensive detail needed to properly describe all potential feedforward/feedback loops that could influence this KER, the authors direct readers to reviews by Ament et al. (2012) and Lamichane et al. (2018).

Taxonomic applicability:
The conservation of PPAR molecular structure and function among vertebrates (Gust et al 2020) indicates this key event is likely to be conserved among this broad phylogenetic group. Furthermore, PPAR isoforms play a crucial role in lipid metabolism across representative vertebrate species. However, given that species to species variation does exist in structure and specific function, it is important to exercise care when looking to extrapolate across species.

References:
Ament, Z., Masoodi, M. and Griffin, J.L., 2012. Applications of metabolomics for understanding the action of peroxisome proliferator-activated receptors (PPARs) in diabetes, obesity and cancer. Genome Medicine, 4, pp.1-12.
Ardenkjær-Skinnerup, J., Nissen, A.C.V.E., Nikolov, N.G., Hadrup, N., Ravn-Haren, G., Wedebye, E.B. and Vogel, U., 2024. Orthogonal assay and QSAR modelling of Tox21 PPARγ antagonist in vitro high-throughput screening assay. Environmental Toxicology and Pharmacology, 105, p.104347.
Beale, D.J., Sinclair, G., Shah, R., Paten, A., Kumar, A., Long, S.M., Vardy, S. and Jones, O.A., 2022. A review of omics-based PFAS exposure studies reveals common biochemical response pathways. Science of The Total Environment, p.157255.
Behr, A.C., Plinsch, C., Braeuning, A. and Buhrke, T., 2020. Activation of human nuclear receptors by perfluoroalkylated substances (PFAS). Toxicology in Vitro, 62, p.104700.
Capelli, D., Cerchia, C., Montanari, R., Loiodice, F., Tortorella, P., Laghezza, A., Cervoni, L., Pochetti, G. and Lavecchia, A., 2016. Structural basis for PPAR partial or full activation revealed by a novel ligand binding mode. Scientific reports, 6(1), p.34792.
Cariello, M., Piccinin, E. and Moschetta, A., 2021. Transcriptional regulation of metabolic pathways via lipid-sensing nuclear receptors PPARs, FXR, and LXR in NASH. Cellular and molecular gastroenterology and hepatology, 11(5), pp.1519-1539.
Chen, J., Tanguay, R.L., Tal, T.L., Gai, Z., Ma, X., Bai, C., Tilton, S.C., Jin, D., Yang, D., Huang, C. and Dong, Q., 2014. Early life perfluorooctanesulphonic acid (PFOS) exposure impairs zebrafish organogenesis. Aquatic toxicology, 150, pp.124-132.
Christou, M., Fraser, T.W., Berg, V., Ropstad, E. and Kamstra, J.H., 2020. Calcium signaling as a possible mechanism behind increased locomotor response in zebrafish larvae exposed to a human relevant persistent organic pollutant mixture or PFOS. Environmental Research, 187, p.109702.
Davidsen, N., Ramhøj, L., Lykkebo, C.A., Kugathas, I., Poulsen, R., Rosenmai, A.K., Evrard, B., Darde, T.A., Axelstad, M., Bahl, M.I. and Hansen, M., 2022. PFOS-induced thyroid hormone system disrupted rats display organ-specific changes in their transcriptomes. Environmental Pollution, 305, p.119340.
de la Rosa Rodriguez, M.A., Sugahara, G., Hooiveld, G.J., Ishida, Y., Tateno, C. and Kersten, S., 2018. The whole transcriptome effects of the PPARα agonist fenofibrate on livers of hepatocyte humanized mice. BMC genomics, 19, pp.1-16.
Dong, G., Zhang, R., Huang, H., Lu, C., Xia, Y., Wang, X. and Du, G., 2021. Exploration of the developmental toxicity of TCS and PFOS to zebrafish embryos by whole-genome gene expression analyses. Environmental Science and Pollution Research, 28(40), pp.56032-56042.
Evans, N., Conley, J.M., Cardon, M., Hartig, P., Medlock-Kakaley, E. and Gray Jr, L.E., 2022. In vitro activity of a panel of per-and polyfluoroalkyl substances (PFAS), fatty acids, and pharmaceuticals in peroxisome proliferator-activated receptor (PPAR) alpha, PPAR gamma, and estrogen receptor assays. Toxicology and Applied Pharmacology, 449, p.116136.
Eide, M., Goksøyr, A., Yadetie, F., Gilabert, A., Bartosova, Z., Frøysa, H.G., Fallahi, S., Zhang, X., Blaser, N., Jonassen, I. and Bruheim, P., 2023. Integrative omics-analysis of lipid metabolism regulation by peroxisome proliferator-activated receptor a and b agonists in male Atlantic cod. Frontiers in physiology, 14, p.1129089.
Gao, P., Wang, L., Yang, N., Wen, J., Zhao, M., Su, G., Zhang, J. and Weng, D., 2020. Peroxisome proliferator-activated receptor gamma (PPARγ) activation and metabolism disturbance induced by bisphenol A and its replacement analog bisphenol S using in vitro macrophages and in vivo mouse models. Environment international, 134, p.105328.
Gust, K.A., Ji, Q., Luo, X., 2020. Example of Adverse Outcome Pathway Concept Enabling Genome-to-Phenome Discovery in Toxicology. Integr. Comp. Biol. 60, 375-384.
Haimbaugh, A., Wu, C.C., Akemann, C., Meyer, D.N., Connell, M., Abdi, M., Khalaf, A., Johnson, D. and Baker, T.R., 2022. Multi-and transgenerational effects of developmental exposure to environmental levels of PFAS and PFAS mixture in zebrafish (Danio rerio). Toxics, 10(6), p.334.
Heintz MM, Chappell GA, Thompson CM, Haws LC. Evaluation of transcriptomic responses in livers of mice exposed to the short-chain PFAS compound HFPO-DA. Frontiers in Toxicology. 2022 Jun 27;4:937168.
Heintz, M.M., Klaren, W.D., East, A.W., Haws, L.C., McGreal, S.R., Campbell, R.R. and Thompson, C.M., 2024. Comparison of transcriptomic profiles between HFPO-DA and prototypical PPARα, PPARγ, and cytotoxic agents in mouse, rat, and pooled human hepatocytes. Toxicological Sciences, p.kfae044.
Jacobsen, A.V., Nordén, M., Engwall, M. and Scherbak, N., 2018. Effects of perfluorooctane sulfonate on genes controlling hepatic fatty acid metabolism in livers of chicken embryos. Environmental Science and Pollution Research, 25, pp.23074-23081.
Kim, D.H., Kim, D.H., Heck, B.E., Shaffer, M., Yoo, K.H. and Hur, J., 2020. PPAR-δ agonist affects adipo-chondrogenic differentiation of human mesenchymal stem cells through the expression of PPAR-γ. Regenerative Therapy, 15, pp.103-111.
Kojo, H., Fukagawa, M., Tajima, K., Suzuki, A., Fujimura, T., Aramori, I., Hayashi, K.I. and Nishimura, S., 2003. Evaluation of human peroxisome proliferator-activated receptor (PPAR) subtype selectivity of a variety of anti-inflammatory drugs based on a novel assay for PPARδ (β). Journal of pharmacological sciences, 93(3), pp.347-355.
Lamichane, S., Dahal Lamichane, B. and Kwon, S.M., 2018. Pivotal roles of peroxisome proliferator-activated receptors (PPARs) and their signal cascade for cellular and whole-body energy homeostasis. International journal of molecular sciences, 19(4), p.949.
Lee, J.W., Choi, K., Park, K., Seong, C., Do Yu, S. and Kim, P., 2020. Adverse effects of perfluoroalkyl acids on fish and other aquatic organisms: A review. Science of the Total Environment, 707, p.135334.
Li, Y., Liu, X., Niu, L. and Li, Q., 2017. Proteomics analysis reveals an important role for the PPAR signaling pathway in DBDCT-induced hepatotoxicity mechanisms. Molecules, 22(7), p.1113.
Li, Y., Zhang, Q., Fang, J., Ma, N., Geng, X., Xu, M., Yang, H. and Jia, X., 2020. Hepatotoxicity study of combined exposure of DEHP and ethanol: A comprehensive analysis of transcriptomics and metabolomics. Food and chemical toxicology, 141, p.111370.
Louisse, J., Rijkers, D., Stoopen, G., Janssen, A., Staats, M., Hoogenboom, R., Kersten, S. and Peijnenburg, A., 2020. Perfluorooctanoic acid (PFOA), perfluorooctane sulfonic acid (PFOS), and perfluorononanoic acid (PFNA) increase triglyceride levels and decrease cholesterogenic gene expression in human HepaRG liver cells. Archives of toxicology, 94(9), pp.3137-3155.
Martínez, R., Navarro-Martín, L., Luccarelli, C., Codina, A.E., Raldúa, D., Barata, C., Tauler, R. and Piña, B., 2019. Unravelling the mechanisms of PFOS toxicity by combining morphological and transcriptomic analyses in zebrafish embryos. Science of the Total Environment, 674, pp.462-471.
Meierhofer, D., Weidner, C. and Sauer, S., 2014. Integrative analysis of transcriptomics, proteomics, and metabolomics data of white adipose and liver tissue of high-fat diet and rosiglitazone-treated insulin-resistant mice identified pathway alterations and molecular hubs. Journal of proteome research, 13(12), pp.5592-5602.
Murase, W., Kubota, A., Ikeda-Araki, A., Terasaki, M., Nakagawa, K., Shizu, R., Yoshinari, K. and Kojima, H., 2023. Effects of perfluorooctanoic acid (PFOA) on gene expression profiles via nuclear receptors in HepaRG cells: Comparative study with in vitro transactivation assays. Toxicology, 494, p.153577.
Mylroie, J.E., Wilbanks, M.S., Kimble, A.N., To, K.T., Cox, C.S., McLeod, S.J., Gust, K.A., Moore, D.W., Perkins, E.J. and Garcia‐Reyero, N., 2021. Perfluorooctanesulfonic acid–induced toxicity on zebrafish embryos in the presence or absence of the chorion. Environmental toxicology and chemistry, 40(3), pp.780-791.
Mylroie, J.E., Gust, K.A., Kimble, A.N., Wilbanks, M.W., Steward, C., Chapman, K.A., Kennedy, A.L., Jensen, K., Erickson, R., Ankley G.T, Conder, J., Vinas, N.G., Moore, D.W., Histological and Transcriptomic Evidence of Disrupted Lipid Metabolism in a Three-Generation Exposure of the Zebrafish (Danio rerio) to Perfluorooctane Sulfonate (PFOS). IN PREP.
Rodríguez-Jorquera, I.A., Colli-Dula, R.C., Kroll, K., Jayasinghe, B.S., Parachu Marco, M.V., Silva-Sanchez, C., Toor, G.S. and Denslow, N.D., 2018. Blood transcriptomics analysis of fish exposed to perfluoro alkyls substances: assessment of a non-lethal sampling technique for advancing aquatic toxicology research. Environmental science & technology, 53(3), pp.1441-1452.
Shi, Y., Hon, M. and Evans, R.M., 2002. The peroxisome proliferator-activated receptor δ, an integrator of transcriptional repression and nuclear receptor signaling. Proceedings of the National Academy of Sciences, 99(5), pp.2613-2618.
Tahri-Joutey, M., Andreoletti, P., Surapureddi, S., Nasser, B., Cherkaoui-Malki, M. and Latruffe, N., 2021. Mechanisms mediating the regulation of peroxisomal fatty acid beta-oxidation by PPARα. International journal of molecular sciences, 22(16), p.8969.
Wang, Q., Huang, J., Liu, S., Wang, C., Jin, Y., Lai, H. and Tu, W., 2022. Aberrant hepatic lipid metabolism associated with gut microbiota dysbiosis triggers hepatotoxicity of novel PFOS alternatives in adult zebrafish. Environment International, 166, p.107351.